Curcumin
KEGG compound C10443
Also called: Kacha haldi

Properties
  Formula: C21H20O6
  Exact mass: 368.1260
  Mol weight: 368.38
  Type: PK

Reactions
  Feruloyl-diketide-CoA + Feruloyl-CoA + H2O <=> Curcumin + 2 CoA + CO2 (R08810, EC 2.3.1.217)
  Demethoxycurcumin <=> Curcumin (R08812)
  Curcumin + UDP-glucose <=> Curcumin monoglucoside + UDP (R08813, EC 2.4.1.-)

Pathways
  Stilbenoid, diarylheptanoid and gingerol biosynthesis (map00945)
  Biosynthesis of secondary metabolites (map01110)

Classification
  Lipids > PK  Polyketides > PK15 Phenolic lipids > PK1502 Alkyl catechols and derivatives
  Phytochemical compounds > Shikimate / acetate-malonate pathway derived compounds > Others > Diarylheptanoids
  Secondary metabolites in pathway maps [br08011.html] > Biosynthetic pathways and modules of secondary metabolites
  Dietary phytochemicals [br08012.html] > Other phytochemicals

Cross-references
  CAS: 458-37-7
  PubChem: 12626
  KNApSAcK: C00002731
  NIKKAJI: J5.762B
